Text mining of the figure suggests these Homo sapiens genes: ORC6, LIN54, RAD21, CTSD, BID, BUB1, CSE1L, CDKN1A, GADD45A, AKAP9, CDK7, KHDRBS1

Caption: Kyoto Encyclopedia of Genes and Genomes pathway analysis of the hub gene secreted LY6/PLAUR domain and its connected genes. The results revealed that they are involved in DNA replication, cell cycle and P53 signaling pathways. The large colored indicate nodes with a P<0.05: Turquiose, 0.001; green, 8.097E−5; brown, 1.236E−6. The small circles represent the proteins that are in the pathway denoted by the node. The small blue squares indicated the proteins that are regulated by the proteins in the pathways.
Paper: Identification of key genes and pathways for esophageal squamous cell carcinoma by bioinformatics analysis. Xiaohua Chen, et al. Exp Ther Med. 2018 Aug;16(2):1121-1130. PMC6090437, F7
Pathway figure: Kyoto Encyclopedia of Genes and Genomes pathway analysis of the hub gene secreted LY6/PLAUR domain and its connected genes
